Reaction: imidazole-4-acetate [side 1] = imidazole-4-acetate [side 2]
Mass and charge balanced. Transport between compartments.
Compounds:
- imidazole-4-acetate (MNXM728089; chebi:57969), C5H5N2O2, charge -1, SMILES O=C([O-])CC1=CNC=N1

The same reaction in each source database:
- BiGG: Imidazole-4-acetate [model boundary] = Imidazole-4-acetate [extracellular]
- BiGG: Imidazole-4-acetate [cytosol] = Imidazole-4-acetate [extracellular]
- VMH: imidazol-4-ylacetate [extracellular] => imidazol-4-ylacetate [cytosol]

Names: Exchange of Imidazol-4-Ylacetate; Assumed Passive Diffusion into Extracellular Space

Source identifiers: BiGG EX_im4ac_e, BiGG IM4ACte, VMH IM4ACte
MetaNetX MNXR156859
